MNXR114201: reaction in the MetaNetX namespace

Reaction: Tabtoxin biosynthesis intermediate 5; = Tabtoxin biosynthesis intermediate 6
Not balanced or not checked.
Compounds:
- Tabtoxin biosynthesis intermediate 5; (MNXM148121; chebi:144402), C11H21N3O6, charge 0, SMILES C[C@@H](O)[C@H](NC(=O)[C@@H](N)CCC(CN)C(=O)O)C(=O)O
- Tabtoxin biosynthesis intermediate 6 (MNXM148122; chebi:138811), C11H19N3O5, charge 0, SMILES C[C@@H](O)[C@H](NC(=O)[C@@H](N)CC[C@@H]1CNC1=O)C(=O)O

The same reaction in each source database:
- KEGG R10889: C20915 <=> C20916
